Pathway figure: Cellular senescence induction:- Cellular response is a mechanism by which cells respond to different intra and extracellular stimulations including stresses
Paper: Targeting immunosenesence promotes clearance of senescent cells. Anteneh Mehari Tizazu, et al. Immun Ageing. 2025;22(NA). PMC12487400, F1
Possible Homo sapiens genes, matched automatically to the figure's text: ATM, ATR, MDM2, MTOR, CDK2, CDK4, CDK6

Caption: Mechanism of cellular senescence induction:- Cellular response is a mechanism by which cells respond to different intra and extracellular stimulations including stresses. A Cellular senescence can have a role at the early development stage and mainly via the PI3 K/FOXO and TGF-b/SMAD pathway activating p21. B Oncogenic activation can result in cellular senescence through the RAS-PI3 K-mTOR and RAS-p38MAPK pathways, and direct activation of the PI3 K-mTOR (loss of PTEN, mutation on PI3 K, mutation of AKT) activating the p53/p21 pathway and blocking CDK2. Oncogenic activation can activate ARF which activates the p53/p21 pathway by blocking MDM2 (murine double minute 2). C DNA damage responses, resulting from damages caused by chemotherapy, ROS, radiation telomere alteration, and mitochondrial dysfunction recruit ATM and ATR phosphorylating CHK2 and CHK1 respectively, and leading to the activation of the p53/P21 pathway that blocks CDK2 and halts the cell cycle. ATM and ATR also inhibit p62, which in turn upregulates GATA4, leading to increased activity of NF-kB, resulting in cellular senescence through SASP production. Mitochondrial dysfunction can also reduce the NAD+/NADH balance, leading to a decrease in ATP which activates AMPK pathway-dependent activation of p53 and induces cellular senescence. D Other stress like epigenetic modification can activate p16INK4b and p16INK4 A and block CDK4/6 resulting in cellular senescence. All pathways result in the RB protein remaining attached to the E2 F blocking the cells'transition from the G1 phase to the S phase resulting in cellular senescence
